Left side:
- 3-[(2E,4E,8S,10E,12Z)-4,8-dimethyltetradeca-2,4,10,12-tetraenoyl]-4-hydroxy-5-(4-hydroxyphenyl)-1,2-dihydropyridin-2-one: CHEBI:155889; formula C27H31NO4, charge 0; SMILES C/C=C\C=C\C[C@@H](C)CC/C=C(C)/C=C/C(=O)c1c(O)c(-c2ccc(O)cc2)c[nH]c1=O
Right side:
- 8-epi-ilicicolin H: CHEBI:155888; formula C27H31NO4, charge 0; SMILES C/C=C/[C@@H]1[C@H]2C[C@@H](C)CC[C@@H]2C(C)=C[C@@H]1C(=O)c1c(O)c(-c2ccc(O)cc2)c[nH]c1=O
Reaction SMILES (left to right): C/C=C\C=C\C[C@@H](C)CC/C=C(C)/C=C/C(=O)C1=C(O)C(C2=CC=C(O)C=C2)=CNC1=O>>[H][C@]12CC[C@H](C)C[C@]1([H])[C@@H](/C=C/C)[C@@H](C(=O)C1=C(O)C(C3=CC=C(O)C=C3)=CNC1=O)C=C2C
Status: approved, chemically balanced.

Enzymes curated in Swiss-Prot (1 proteins, 1 organisms):
- Talaromyces variabilis (Penicillium variabile): iccD, S-adenosyl-L-methionine-dependent Diels-Alderase iccD (A0A482NB13; physiological direction left-to-right; experimental; PMID:30905148)

Literature: PMID:30905148

These participants make up RHEA:64556: 3-[(2E,4E,8S,10E,12Z)-4,8-dimethyltetradeca-2,4,10,12-tetraenoyl]-4-hydroxy-5-(4-hydroxyphenyl)-1,2-dihydropyridin-2-one = 8-epi-ilicicolin H
